A Review of Hydrogen Sulfide Synthesis, Metabolism, and Measurement: Is Modulation of Hydrogen Sulfide a Novel Therapeutic for Cancer?
A Review of Hydrogen Sulfide Synthesis, Metabolism, and Measurement: Is Modulation of Hydrogen Sulfide a Novel Therapeutic for Cancer?. Xu Cao, et al. Antioxid Redox Signal. 2019 Jul 1;31(1):1-38. PMC6551999, FIG. 5.

Detrimental effects of H2S donation against cancer development. (a) H2S induces uncontrolled cellular acidification. H2S stimulates the rate of glycolysis by enhancing the uptake of glucose, which leads to the accumulation of lactate and intracellular acid. Due to the inhibitory effect of H2S on the activity of AE and NHE, the intracellular acid cannot be efficiently exported out of cells, which causes cancer cell death. (b) H2S suppresses the cell survival signaling pathway. H2S has been found to suppress the activity of cell survival pathways such as NF-κB and STAT3 and, therefore, downregulates the downstream anti-apoptotic proteins, which leads to cancer cell death. (c) H2S induces cell cycle arrest. H2S induces cell cycle arrest at G1/S by upregulating the expression of p21Cip1 and downregulating expression of cyclin D1. Besides, H2S was also found to induce cell cycle arrest at G2/M; however, the underlying mechanism has not been studied. AE, anion exchanger; NHE, sodium/proton exchanger; STAT3, signal transducer and activator of transcription 3. Color images are available online.

Candidate Homo sapiens genes, from OCR of the figure and alias matching: CYC1, CCND1, STAT3
